Curated chemical-gene interactions, Comparative Toxicogenomics Database
Organism: Homo sapiens

The compound results in decreased activity of protein:
- MAOB (PMID 21923198)

Compound: N-(1-fluoro-3-phenylpropan-2-yl)-N-methylprop-2-yn-1-amine (MeSH C568948)
